Pathway figure: Cytotoxicity of oleanane type triterpene from leaf extract of Pterospermum acerifolium (in vitro) and theoretical investigation of inhibitory signaling pathway
Paper: Cytotoxicity of oleanane type triterpene from leaf extract of Pterospermum acerifolium (in vitro) and theoretical investigation of inhibitory signaling pathway. Mohd Rehan, et al. Chin Herb Med. 2021 Jan;13(1):124-130. PMC9476737, F4
Automatic matches of the figure's words to Homo sapiens gene names (unchecked): MTOR, PTEN, TSC1, TSC2

Caption: Taraxerol targeting of PI3K/AKT/mTOR pathway.
